manganese-transporting P-type ATPase C
KEGG ortholog K12950
Symbol: ctpC
EC: 7.2.2.22

Functional classification:
* KEGG Orthology (KO) > Not Included in Pathway or Brite > Unclassified: metabolism > Enzymes with EC numbers
* Enzymes > 7. Translocases > 7.2  Catalysing the translocation of inorganic cations > 7.2.2  Linked to the hydrolysis of a nucleoside triphosphate > 7.2.2.22  P-type Mn2+ transporter

Genes in model organisms:
* Mycobacterium tuberculosis H37Rv: ctpC

Cross-references:
* COG: COG2217
* GO: 0015410
* TC: 3.A.3.32

References:
* Padilla-Benavides T et al. A novel P(1B)-type Mn2+-transporting ATPase is required for secreted protein metallation in mycobacteria. J Biol Chem 288:11334-47 (2013) doi:10.1074/jbc.M112.448175
